Organism: Escherichia coli K-12 MG1655
Location: Cell inner membrane; Multi-pass membrane protein
General function: Involved in transporter activity
Specific function: Involved in the bidirectional transport of formate

Gene Ontology
Component: cell part; membrane
Function: transporter activity
Process: establishment of localization; transport

References
PMID 11258796, PMID 11206551

Protein: Probable formate transporter 1 (focA, Z1250, UniProt P0AC25); also called Formate channel 1